Enzyme: dnaK
Organism: Mycobacterium leprae
Source: iPTMnet
Note: the organism is that of the substrates

Substrates (phosphorylation sites) (1):
- dnaK: T175 (UniProt); PMID 9748655
